Pathway figure: Limitations of CD28-based CAR-T cells in cancer therapy
Paper: Advances in CAR optimization strategies based on CD28. Sijin Li, et al. Front Immunol. 2025;16(NA). PMC11966486, F2
Candidate Homo sapiens genes, from OCR of the figure and alias matching: LINC00689, TWIST1, CARTPT, IL6, TNF, IL2, TNC, TNN, TNR, TNXB, CYLD, TNMD, MFT2, PDCD1, RPL17, LAG3, TIGIT, HAVCR2

Caption: Limitations of CD28-based CAR-T cells in cancer therapy. CD28-based CAR-T cells tend to induce higher levels of cytokine release, triggering CRS and neurotoxicity in patients. In addition, the signaling pathway activated by CD28 leads to reprogramming CAR-T to the glycolysis pathway, which promotes the differentiation of CAR-T to effector T cells and reduces the proportion of memory T cells. This results in poor anti-tumor activity, insufficient persistence in vivo, and ineffective resistance to tumor recurrence
